Signalling family: THY1 signalling
Organism: Mus musculus
Source: CellChatDB v2

Ligand -> receptor pairs (+ joins subunits):
1. Thy1 -> Itgam+Itgb2 (cell-cell contact; PMID 15850796)
2. Thy1 -> Itgax+Itgb2 (cell-cell contact; PMID 15850796)
3. Thy1 -> Itgav+Itgb3 (cell-cell contact; PMID 29212879, 18346467)

Ligand-side genes: Thy1 (Thy-1 membrane glycoprotein)
Receptor genes: Itgam (Integrin alpha-M); Itgav (Integrin alpha-V); Itgax (Integrin alpha-X); Itgb2 (Integrin beta-2); Itgb3 (Integrin beta-3)